Organism: Metarhizium acridum (strain CQMa 102)

Member: Laccase 1, gene Mlac1, UniProt E9E686, EC 1.10.3.-
  Cofactors: Cu cation
  Location: Cell surface
  Function: Laccase; part of the Pks1 gene cluster that mediates the biosynthesis of an anthraquinone derivative pigment that contributes to conidial pigmentation that provides protection from UV radiation, heat and cold stress (PubMed:29958281). The polyketide synthase Pks1 produces 1-acetyl-2,4,6,8-tetrahydroxy-9,10-anthraquinone though condensation of acetyl-CoA with malonyl-CoA (Probable). The dehydratase EthD and the laccase Mlac1 further convert the anthraquinone derivative into the final conidial pigment (Probable).
  Evidence for the pathway: curator inference (PMID:29958281)

Pathway: Pigment biosynthesis in Metarhizium acridum (strain CQMa 102).
